POPDC3: innate immunity interactions
Curated in InnateDB. Organism: Homo sapiens.

POPDC3 interacts with AIM2 (physical association). pull down, PMID 24531343; anti tag coimmunoprecipitation, epithelial cell, embryonic kidney cell line, PMID 24531343
POPDC3 interacts with IFI16 (physical association). pull down, PMID 24531343; anti tag coimmunoprecipitation, epithelial cell, embryonic kidney cell line, PMID 24531343